Compound: Cinncassiol D2
KEGG compound C17653

Properties:
* Formula: C20H32O6
* Exact mass: 368.2199
* Mol weight: 368.4645

Cross-references:
* PubChem: 96023996
* ChEBI: 182956 81248
